SynGO synapse annotation of Shank1
GO-CAM causal activity model. Organism: Mus musculus.
Rationale: Fig. 2b Shank1 is present in PSD fractions Literal "By immunoblotting, the Shank1-specific 1356 antibody confirmed the absence of Shank1 protein in the PSD fraction of Shank1 knock-out brains." Fig-3b Shank1 colocalized with PSD-95. Experimental description: Experiment of biochemistry are made in mouse Literal from M&M "The Triton-extracted PSD fraction (PSDI) was purified from the forebrains of individual 2- to 3-month-old mice, as described previously ." Experiment of immunohistochemistry are made in mouse. Literal from M&M "Primary hippocampal cultures were prepared from the brains of individual mouse embryos at embryonic day 18 (E18) to E19 as described previously."
Gene products: Shank1

Annotated activities:
1. activity of Shank1 [cell fractionation, cell-based assay, confocal microscopy, immunodetection assay: PMID 18272690]
   occurs in: postsynaptic density (part of glutamatergic synapse (part of hippocampal formation)) [PMID 18272690]